Mapkapk2: innate immunity interactions
Curated in InnateDB. Organism: Mus musculus.

- Irak2 interacts with Mapkapk2 (physical association). coimmunoprecipitation, macrophage, bone marrow, PMID 19224918
- Mapkapk2 interacts with Slc9a1 (physical association). anti bait coimmunoprecipitation, pro-B cell, lymphoid cell line, PMID 11604491
- Tal1 interacts with Mapkapk2 (physical association; Mapkapk2 dna). chromatin immunoprecipitation assay, hematopoietic progenitor cell, hematopoietic cell line, PMID 19346495